Ortholog: adenylate cyclase 9
KEGG ortholog K08049
Symbol: ADCY9
EC: 4.6.1.1

Reactions catalysed
  ATP <=> 3',5'-Cyclic AMP + Diphosphate (R00089)
  GTP <=> 3',5'-Cyclic GMP + Diphosphate (R00434)

Pathways
  Purine metabolism (map00230)
  Metabolic pathways (map01100)
  Endocrine resistance (map01522)
  Rap1 signaling pathway (map04015)
  Calcium signaling pathway (map04020)
  cGMP-PKG signaling pathway (map04022)
  cAMP signaling pathway (map04024)
  Chemokine signaling pathway (map04062)
  Phospholipase D signaling pathway (map04072)
  Hormone signaling (map04081)
  Neuroactive ligand signaling (map04082)
  Oocyte meiosis (map04114)
  Longevity regulating pathway (map04211)
  Longevity regulating pathway - multiple species (map04213)
  Adrenergic signaling in cardiomyocytes (map04261)
  Vascular smooth muscle contraction (map04270)
  Axon regeneration (map04361)
  Apelin signaling pathway (map04371)
  Gap junction (map04540)
  Platelet activation (map04611)
  Circadian entrainment (map04713)
  Thermogenesis (map04714)
  Retrograde endocannabinoid signaling (map04723)
  Glutamatergic synapse (map04724)
  Cholinergic synapse (map04725)
  GABAergic synapse (map04727)
  Inflammatory mediator regulation of TRP channels (map04750)
  map04900 (map04900)
  Insulin secretion (map04911)
  GnRH signaling pathway (map04912)
  Ovarian steroidogenesis (map04913)
  Progesterone-mediated oocyte maturation (map04914)
  Estrogen signaling pathway (map04915)
  Melanogenesis (map04916)
  Thyroid hormone synthesis (map04918)
  Oxytocin signaling pathway (map04921)
  Regulation of lipolysis in adipocytes (map04923)
  Aldosterone synthesis and secretion (map04925)
  Relaxin signaling pathway (map04926)
  Cortisol synthesis and secretion (map04927)
  Parathyroid hormone synthesis, secretion and action (map04928)
  Cushing syndrome (map04934)
  Growth hormone synthesis, secretion and action (map04935)
  Endocrine and other factor-regulated calcium reabsorption (map04961)
  Vasopressin-regulated water reabsorption (map04962)
  Salivary secretion (map04970)
  Gastric acid secretion (map04971)
  Pancreatic secretion (map04972)
  Bile secretion (map04976)
  Morphine addiction (map05032)
  Vibrio cholerae infection (map05110)
  Human cytomegalovirus infection (map05163)
  Human T-cell leukemia virus 1 infection (map05166)
  Pathways in cancer (map05200)
  Chemical carcinogenesis - receptor activation (map05207)
  Dilated cardiomyopathy (map05414)

Functional classification
  Enzymes > 4. Lyases > 4.6  Phosphorus-oxygen lyases > 4.6.1  Phosphorus-oxygen lyases (only sub-subclass identified to date) > 4.6.1.1  adenylate cyclase

Genes in model organisms
  Homo sapiens (human): ADCY9
  Mus musculus (house mouse): Adcy9
  Drosophila melanogaster (fruit fly): Ac13E
  Caenorhabditis elegans (nematode): acy-1
  Rattus norvegicus (rat): Adcy9
  Danio rerio (zebrafish): adcy9a, adcy9b

Cross-references
  GO: 0004016

References
  Hacker BM et al. Cloning, chromosomal mapping, and regulatory properties of the human type 9 adenylyl cyclase (ADCY9). Genomics 50:97-104 (1998) PMID:9628827
